Enhancing Genome-Scale Model by Integrative Exometabolome and Transcriptome: Unveiling Carbon Assimilation towards Sphingolipid Biosynthetic Capability of Cordyceps militaris
Enhancing Genome-Scale Model by Integrative Exometabolome and Transcriptome: Unveiling Carbon Assimilation towards Sphingolipid Biosynthetic Capability of Cordyceps militaris. Pattsarun Cheawchanlertfa, et al. J Fungi (Basel). 2022 Aug;8(8):887. PMC9409897, F5

The subnetwork of glycerolipid metabolism in C. militaris responsible for the fungal growths on different carbon sources (C5 vs. C6 cultures and C12 vs. C6 cultures) using enhanced GSMM of C. militaris. The horizontal boxes under the metabolite name indicate the significant DAMs observed in this pathway, which are PA (17:0/14:1(9z)) and TG (12:0/12:0/17:2(9z,12z)) [iso3] represented as phosphatidic acid and triacylglycerol, respectively. A list of DAMs and DEGs involved in the glycerolipid biosynthetic pathway is listed in . The asterisk (*) means the reference carbon source used for all possible pairwise comparisons.

Automatic matches of the figure's words to Homo sapiens gene names (unchecked): C6, C5, TG
